CENPE
Type: protein
Organism: Homo sapiens
Identifier: Q02224
Protein name: Centromere-associated protein E

Curated causal relations that act on it:
- RPS6KA3 (Ribosomal protein S6 kinase alpha-3) up-regulates the activity of CENPE (indirect).
  Evidence (PMID 20383198; Homo sapiens, HeLa cell): We also show that this kinase might also participate in the maintenance of the SAC in mammalian cells as Rsk2 knockdown in these cells prevents the kinetochore localization of Mad1, Mad2 and CENP-E under checkpoint conditions.
- SPAG5 (Sperm-associated antigen 5) up-regulates the activity of CENPE (indirect).
  Evidence (PMID 17664331; Homo sapiens, HeLa cell): Furthermore, although both the core kinetochore protein Hec1 and the spindle checkpoint kinase Bub1 were unaffected (Fig. 3 C), the kinetochore resident motor protein CENP-E (Yen et al., 1992) and its interaction partner CENP-F (Chan et al., 1998) were delocalized from the kinetochore in the absence of astrin. These cells remained cyclin B1 positive (unpublished data), confirming that they were still in mitosis. These data suggest that the presence of astrin is required for the kinetochore recruitment or maintenance of CENP-E and CENP-F.
- KIFC1 (Kinesin-like protein KIFC1) up-regulates the activity of CENPE by binding.
  Evidence (PMID 33361741; Homo sapiens, SKOV-3 cell): We found that KIFC1 could directly bind to CENPE in SKOV3 cells (Figure 4C, 4D).
- PRC1 (Protein regulator of cytokinesis 1) up-regulates the activity of CENPE by binding.
  Evidence (PMID 15297875; Homo sapiens): These data indicate that PRC1 binds to KIF4, MKLP1 and CENP-E during late mitosis; however, it apparently does not interact simultaneously with more than one of these motor proteins.
- SEPTIN7 (Septin-7) up-regulates the activity of CENPE by binding.
  Evidence (PMID 18460473; Homo sapiens, HeLa cell): These findings reveal a key role for the SEPT7-CENP-E interaction in the distribution of CENP-E to the kinetochore and achieving chromosome alignment. We propose that SEPT7 forms a link between kinetochore distribution of CENP-E and the mitotic spindle checkpoint.
- TTK (Dual specificity protein kinase TTK) up-regulates the activity of CENPE by phosphorylation.
  Evidence (PMID 18342609; Homo sapiens): Strikingly, phosphorylation of Cenp-E C tail by wild-type (WT) MPS1 or CDK1-cyclin B completely reverses its inhibitory effect toward Cenp-E motor ATPase in solution.
- BUB1 (Mitotic checkpoint serine/threonine-protein kinase BUB1) up-regulates the activity of CENPE by relocalization.
  Evidence (PMID 11402067): Spindle checkpoint protein Bub1 is required for kinetochore localization of Mad1, Mad2, Bub3, and CENP-E, independently of its kinase activity
- CDR2 (Cerebellar degeneration-related protein 2) increases the expression of CENPE by transcriptional regulation (indirect).
  Evidence (PMID 20383333): Additionally, cdr2 knockdown lead to a decrease (Table 3) in four other transcripts (AURKA, CENPE, SPC25 and TTK), which are involved in kinetochore and spindle biology
- AURKA (Aurora kinase A) down-regulates the activity of CENPE by phosphorylation.
  Evidence (PMID 31881080; Homo sapiens): Aurora A also phosphorylates and inhibits the centromere-associated kinesin CENP-E involved in efficient chromosome congression ( xref ; xref ).